Reaction: O2 + Bisdesoxyolaquindox <-> H2O + Glycolaldehyde + 3-Methylquinoxaline 2-carboxamide (SABIO-RK)

Gallus gallus: unspecific monooxygenase (EC 1.14.14.1). Source: In vitro biotransformation and investigation of metabolic enzymes possibly responsible for the metabolism of bisdesoxyolaquindox in the liver fractions of rats, chicken, and pigs (PMID 20955753).
  O2 + Bisdesoxyolaquindox => H2O + Glycolaldehyde + 3-Methylquinoxaline 2-carboxamide; tissue liver; rate law Biphasic; pH 7.4, 37 °C; Vmax 5.833e-11 ± 1.333e-11 mol s^-1 g^-1, Vmax/Km(Bisdesoxyolaquindox) 2e-06 ± 5e-07 l g^-1 s^-1, concentration(unknown compound) 2 mg/ml, Vmax 1.188e-09 ± 1.8e-10 mol s^-1 g^-1, Km(Bisdesoxyolaquindox) 0.001553 ± 8.7e-05 M, Km(Bisdesoxyolaquindox) 4.71e-05 ± 5.7e-06 M, concentration(Bisdesoxyolaquindox) 1e-06 to 0.001 M
  Bisdesoxyolaquindox + O2 => H2O + Glycolaldehyde + 3-Methylquinoxaline 2-carboxamide; tissue liver; inhibited by Xanthotoxin
  O2 + Bisdesoxyolaquindox => H2O + 3-Methylquinoxaline 2-carboxamide + Glycolaldehyde; tissue liver; inhibited by Fomepizole
  Bisdesoxyolaquindox + O2 => Glycolaldehyde + H2O + 3-Methylquinoxaline 2-carboxamide; tissue liver; inhibited by alpha-Naphthoflavone
  O2 + Bisdesoxyolaquindox => Glycolaldehyde + 3-Methylquinoxaline 2-carboxamide + H2O; tissue liver; inhibited by Diethyldithiocarbamate
  Bisdesoxyolaquindox + O2 => H2O + Glycolaldehyde + 3-Methylquinoxaline 2-carboxamide; tissue liver; inhibited by Disulfiram
  O2 + Bisdesoxyolaquindox => H2O + Glycolaldehyde + 3-Methylquinoxaline 2-carboxamide; tissue liver; inhibited by Troleandomycin
  Bisdesoxyolaquindox + O2 => H2O + 3-Methylquinoxaline 2-carboxamide + Glycolaldehyde; tissue liver; inhibited by Quinidine
Rattus norvegicus: unspecific monooxygenase (EC 1.14.14.1). Source: In vitro biotransformation and investigation of metabolic enzymes possibly responsible for the metabolism of bisdesoxyolaquindox in the liver fractions of rats, chicken, and pigs (PMID 20955753).
  O2 + Bisdesoxyolaquindox => 3-Methylquinoxaline 2-carboxamide + H2O + Glycolaldehyde; tissue liver; rate law Biphasic; pH 7.4, 37 °C; Vmax 1.75e-09 ± 2.55e-10 mol s^-1 g^-1, concentration(unknown compound) 1 mg/ml, Vmax 7.033e-10 ± 1.117e-10 mol s^-1 g^-1, Km(Bisdesoxyolaquindox) 7.15e-05 ± 1.14e-05 M, Vmax/Km(Bisdesoxyolaquindox) 1.133e-05 ± 2.333e-06 l g^-1 s^-1, concentration(Bisdesoxyolaquindox) 1e-06 to 0.001 M, Km(Bisdesoxyolaquindox) 0.001347 ± 0.000116 M
  Bisdesoxyolaquindox + O2 => H2O + Glycolaldehyde + 3-Methylquinoxaline 2-carboxamide; tissue liver; inhibited by Xanthotoxin; concentration(Methoxsalen) 1e-06 to 0.0002 M, IC50(Methoxsalen) 3.3e-06 ± 5e-07 M, concentration(Bisdesoxyolaquindox) 5e-05 M, concentration(Enzyme) 1 mg/ml
  O2 + Bisdesoxyolaquindox => H2O + 3-Methylquinoxaline 2-carboxamide + Glycolaldehyde; tissue liver; inhibited by Fomepizole; concentration(Bisdesoxyolaquindox) 5e-05 M, concentration(4-Methylpyrazole) 1e-06 to 0.0002 M, IC50(4-Methylpyrazole) 3.75e-05 ± 4.7e-06 M, concentration(Enzyme) 1 mg/ml
  O2 + Bisdesoxyolaquindox => 3-Methylquinoxaline 2-carboxamide + Glycolaldehyde + H2O; tissue liver; inhibited by alpha-Naphthoflavone; concentration(alpha-Naphthoflavone) 1e-06 to 0.0002 M, concentration(Bisdesoxyolaquindox) 5e-05 M, IC50(alpha-Naphthoflavone) 3.67e-05 ± 4.1e-06 M, concentration(Enzyme) 1 mg/ml
  Bisdesoxyolaquindox + O2 => Glycolaldehyde + H2O + 3-Methylquinoxaline 2-carboxamide; tissue liver; inhibited by Diethyldithiocarbamate; concentration(Bisdesoxyolaquindox) 5e-05 M, IC50(Diethyldithiocarbamate) 6.53e-05 ± 5.6e-06 M, concentration(Enzyme) 1 mg/ml, concentration(Diethyldithiocarbamate) 1e-06 to 0.0002 M
  O2 + Bisdesoxyolaquindox => 3-Methylquinoxaline 2-carboxamide + H2O + Glycolaldehyde; tissue liver; inhibited by Disulfiram; concentration(Bisdesoxyolaquindox) 5e-05 M, concentration(Disulfiram) 1e-06 to 0.0002 M, IC50(Disulfiram) 6.91e-05 ± 7.2e-06 M, concentration(Enzyme) 1 mg/ml
Sus scrofa: unspecific monooxygenase (EC 1.14.14.1). Source: In vitro biotransformation and investigation of metabolic enzymes possibly responsible for the metabolism of bisdesoxyolaquindox in the liver fractions of rats, chicken, and pigs (PMID 20955753).
  Bisdesoxyolaquindox + O2 => 3-Methylquinoxaline 2-carboxamide + Glycolaldehyde + H2O; tissue liver; rate law Biphasic; pH 7.4, 37 °C; Vmax/Km(Bisdesoxyolaquindox) 8.5e-06 ± 1.833e-06 l g^-1 s^-1, concentration(Bisdesoxyolaquindox) 1e-06 to 0.001 M, concentration(unknown compound) 2 mg/ml, Vmax 3.05e-10 ± 3.5e-11 mol s^-1 g^-1, Vmax 1.267e-10 ± 1.333e-11 mol s^-1 g^-1, Km(Bisdesoxyolaquindox) 1.51e-05 ± 1.6e-06 M, Km(Bisdesoxyolaquindox) 0.00415 ± 0.000237 M
  Bisdesoxyolaquindox + O2 => Glycolaldehyde + H2O + 3-Methylquinoxaline 2-carboxamide; tissue liver; inhibited by Xanthotoxin; IC50(Methoxsalen) 2.2e-06 ± 5e-07 M, concentration(Enzyme) 2 mg/ml, concentration(Bisdesoxyolaquindox) 5e-05 M, concentration(Methoxsalen) 1e-06 to 0.0002 M
  Bisdesoxyolaquindox + O2 => 3-Methylquinoxaline 2-carboxamide + Glycolaldehyde + H2O; tissue liver; inhibited by Fomepizole; concentration(4-Methylpyrazole) 1e-06 to 0.0002 M, IC50(4-Methylpyrazole) 6.03e-05 ± 5.4e-06 M, concentration(Enzyme) 2 mg/ml, concentration(Bisdesoxyolaquindox) 5e-05 M
  O2 + Bisdesoxyolaquindox => H2O + Glycolaldehyde + 3-Methylquinoxaline 2-carboxamide; tissue liver; inhibited by alpha-Naphthoflavone; IC50(alpha-Naphthoflavone) 1.51e-05 ± 1.3e-06 M, concentration(Enzyme) 2 mg/ml, concentration(alpha-Naphthoflavone) 1e-06 to 0.0002 M, concentration(Bisdesoxyolaquindox) 5e-05 M
  O2 + Bisdesoxyolaquindox => Glycolaldehyde + 3-Methylquinoxaline 2-carboxamide + H2O; tissue liver; inhibited by Diethyldithiocarbamate; IC50(Diethyldithiocarbamate) 9.75e-05 ± 9.7e-06 M, concentration(Bisdesoxyolaquindox) 5e-05 M, concentration(Diethyldithiocarbamate) 1e-06 to 0.0002 M, concentration(Enzyme) 2 mg/ml
  O2 + Bisdesoxyolaquindox => Glycolaldehyde + H2O + 3-Methylquinoxaline 2-carboxamide; tissue liver; inhibited by Disulfiram; concentration(Enzyme) 2 mg/ml, concentration(Disulfiram) 1e-06 to 0.0002 M, IC50(Disulfiram) 4.67e-05 ± 3.5e-06 M, concentration(Bisdesoxyolaquindox) 5e-05 M